One subsystem of Koduru2022 - Lactococcus lactis subsp. cremoris NZ9000 (BioModels MODEL2210190009), a genome-scale metabolic model of Lactococcus cremoris subsp. cremoris NZ9000: 24 reactions and 28 genes.

- L_Alanine + ATP + tRNA Ala → L Alanyl tRNA Ala + AMP + H + Diphosphate in the cytoplasm. Alanyl tRNA synthetase (EC 6.1.1.7), encoded by COBRAProtein68 [LLNZ_RS09520].
- L_Arginine + ATP + tRNA Arg → AMP + L Arginyl tRNA Arg + H + Diphosphate in the cytoplasm. Arginyl tRNA synthetase (EC 6.1.1.19), encoded by COBRAProtein86 [LLNZ_RS11585].
- L_Asparagine + ATP + tRNA Asn → AMP + L Asparaginyl tRNA Asn + H + Diphosphate in the cytoplasm. Asparaginyl tRNA synthetase (EC 6.1.1.22), encoded by COBRAProtein99 [LLNZ_RS10075].
- L_Aspartate + ATP + tRNA Asp → AMP + L Aspartyl tRNA Asp + H + Diphosphate in the cytoplasm. Aspartyl tRNA synthetase (EC 6.1.1.12), encoded by COBRAProtein103 [LLNZ_RS11100].
- L Aspartyl tRNA Asp + ATP + L_Glutamine + H2O → ADP + L Asparaginyl tRNA Asn + L_Glutamate + Phosphate in the cytoplasm. aspartyl-tRNAAsn amidotransferase (EC 6.3.5.4), encoded by (COBRAProtein95 [LLNZ_RS00935] or COBRAProtein97 [LLNZ_RS00945]) and COBRAProtein96 [LLNZ_RS00940] and COBRAProtein94 [LLNZ_RS00930] and COBRAProtein91 [LLNZ_RS09115].
- ATP + L_Glutamine + L Glutamyl tRNA Glu + H2O ⇌ ADP + L Glutaminyl tRNA Gln + L_Glutamate + H + Phosphate in the cytoplasm. glutamyl-tRNA(Gln):L-glutamine amido-ligase (ADP-forming) (EC 6.3.5.7), encoded by COBRAProtein95 [LLNZ_RS00935] and COBRAProtein96 [LLNZ_RS00940] and COBRAProtein94 [LLNZ_RS00930].
- ATP + L_Glutamate + tRNA Glu → AMP + L Glutamyl tRNA Glu + H + Diphosphate in the cytoplasm. Glutamyl tRNA synthetase (EC 6.1.1.17), encoded by COBRAProtein279 [LLNZ_RS11675].
- ATP + L_Glutamate + tRNA Gln → AMP + glutamine tRNA charged with glutamate + H + Diphosphate in the cytoplasm. Glutamyl tRNAgln synthetase (EC 6.1.1.17), encoded by COBRAProtein279 [LLNZ_RS11675].
- ATP + glutamine tRNA charged with glutamate + Ammonium → AMP + L Glutaminyl tRNA Gln + H + Diphosphate in the cytoplasm. Glutaminyl tRNA synthetase (EC 6.1.1.18), encoded by COBRAProtein95 [LLNZ_RS00935] and COBRAProtein96 [LLNZ_RS00940] and COBRAProtein94 [LLNZ_RS00930].
- ATP + L_Cysteine + tRNA Cys → AMP + L Cysteinyl tRNA Cys + H + Diphosphate in the cytoplasm. Cysteinyl tRNA synthetase (EC 6.1.1.16), encoded by COBRAProtein153 [LLNZ_RS10175].
- ATP + Glycine + tRNA Gly → AMP + Glycyl tRNA Gly + H + Diphosphate in the cytoplasm. Glycyl tRNA synthetase (EC 6.1.1.14), encoded by COBRAProtein288 [LLNZ_RS07450] and COBRAProtein289 [LLNZ_RS07455].
- ATP + L_Histidine + tRNA His → AMP + H + L Histidyl tRNA His + Diphosphate in the cytoplasm. Histidyl tRNA synthetase (EC 6.1.1.21), encoded by COBRAProtein317 [LLNZ_RS11110] or COBRAProtein316 [LLNZ_RS06585].
- ATP + L_Isoleucine + tRNA Ile → AMP + H + L Isoleucyl tRNA Ile + Diphosphate in the cytoplasm. Isoleucyl tRNA synthetase (EC 6.1.1.5), encoded by COBRAProtein332 [LLNZ_RS10235].
- ATP + L_Leucine + tRNA Leu → AMP + H + L Leucyl tRNA Leu + Diphosphate in the cytoplasm. Leucyl tRNA synthetase (EC 6.1.1.4), encoded by COBRAProtein346 [LLNZ_RS08730].
- ATP + L_Lysine + tRNA Lys → AMP + H + L Lysine tRNA Lys + Diphosphate in the cytoplasm. Lysyl tRNA synthetase (EC 6.1.1.6), encoded by COBRAProtein348 [LLNZ_RS02005].
- ATP + L_Methionine + tRNA Met → AMP + H + L Methionyl tRNA Met + Diphosphate in the cytoplasm. Methionyl tRNA synthetase (EC 6.1.1.10), encoded by COBRAProtein374 [LLNZ_RS08840].
- ATP + L_Phenylalanine + tRNA Phe → AMP + H + L Phenylalanyl tRNA Phe + Diphosphate in the cytoplasm. Phenylalanyl tRNA synthetase (EC 6.1.1.20), encoded by COBRAProtein448 [LLNZ_RS02090] or (COBRAProtein449 [LLNZ_RS11010] and COBRAProtein450 [LLNZ_RS11015]).
- ATP + L_Proline + tRNA Pro → AMP + H + Diphosphate + L Prolyl tRNA Pro in the cytoplasm. Prolyl tRNA synthetase (EC 6.1.1.15), encoded by COBRAProtein478 [LLNZ_RS12080].
- ATP + L_Serine + tRNA Ser → AMP + H + Diphosphate + L Seryl tRNA Ser in the cytoplasm. Seryl tRNA synthetase (EC 6.1.1.11), encoded by COBRAProtein518 [LLNZ_RS03750].
- ATP + L_Threonine + tRNA Thr → AMP + H + Diphosphate + L Threonyl tRNA Thr in the cytoplasm. Threonyl tRNA synthetase (EC 6.1.1.3), encoded by COBRAProtein535 [LLNZ_RS10885].
- ATP + tRNA Trp + L_Tryptophan → AMP + H + Diphosphate + L Tryptophanyl tRNA Trp in the cytoplasm. Tryptophanyl tRNA synthetase (EC 6.1.1.2), encoded by COBRAProtein548 [LLNZ_RS00430].
- ATP + tRNA Tyr + L_Tyrosine → AMP + H + Diphosphate + L Tyrosyl tRNA Tyr in the cytoplasm. Tyrosyl tRNA synthetase (EC 6.1.1.1), encoded by COBRAProtein549 [LLNZ_RS02065].
- ATP + tRNA Val + L_Valine → AMP + H + Diphosphate + L Valyl tRNA Val in the cytoplasm. Valyl tRNA synthetase (EC 6.1.1.9), encoded by COBRAProtein575 [LLNZ_RS12310].
- ATP + L_Serine + TRNA(SeCys) → AMP + Diphosphate + L-Seryl-tRNA(Sec) in the cytoplasm. Seryl-tRNA synthetase (selenocystein) (EC 6.1.1.11), encoded by COBRAProtein518 [LLNZ_RS03750].

Genes: COBRAProtein68, COBRAProtein86, COBRAProtein95, COBRAProtein97, COBRAProtein96, COBRAProtein94, COBRAProtein91, COBRAProtein99, COBRAProtein103, COBRAProtein153, COBRAProtein279, COBRAProtein288, COBRAProtein289, COBRAProtein317, COBRAProtein316, COBRAProtein332, COBRAProtein346, COBRAProtein348, COBRAProtein374, COBRAProtein448, COBRAProtein449, COBRAProtein450, COBRAProtein478, COBRAProtein518, COBRAProtein535, COBRAProtein548, COBRAProtein549, COBRAProtein575

Subsystem: Aminoacyl-tRNA biosynthesis